MNXR203994: reaction in the MetaNetX namespace

Reaction: 3-Hydroxymorphinan O-Glucuronide [side 1] + H(+) [side 1] + ADP [side 1] + phosphate [side 1] = 3-Hydroxymorphinan O-Glucuronide [side 2] + ATP [side 1] + H2O [side 1]
Mass and charge balanced. Transport between compartments.
Compounds:
- 3-Hydroxymorphinan O-Glucuronide (MNXM1560278; vmhM:3oh_mxn_glc), C22H29NO7, charge 0, SMILES O=C(O)[C@H]1OC(OC2=CC=C3C[C@@H]4NCC[C@]5(CCCC[C@H]45)C3=C2)[C@H](O)[C@@H](O)[C@@H]1O
- H(+) (MNXM1; mnx:PROTON), H, charge 1, SMILES [H+]
- ADP (MNXM40333; chebi:456216), C10H12N5O10P2, charge -3, SMILES NC1=NC=NC2=C1N=CN2[C@@H]1O[C@H](COP(=O)([O-])OP(=O)([O-])[O-])[C@@H](O)[C@H]1O
- phosphate (MNXM9; chebi:43474), HO4P, charge -2, SMILES [H]OP(=O)([O-])[O-]
- ATP (MNXM3; chebi:30616), C10H12N5O13P3, charge -4, SMILES NC1=NC=NC2=C1N=CN2[C@@H]1O[C@H](COP(=O)([O-])OP(=O)([O-])OP(=O)([O-])[O-])[C@@H](O)[C@H]1O
- H2O (WATER; mnx:WATER), H2O, charge 0, SMILES [H]O[H]

The same reaction in each source database:
- VMH 3OH_MXN_GLCabc: Water [cytosol] + ATP [cytosol] + 3-Hydroxymorphinan O-Glucuronide [extracellular] => h [cytosol] + ADP [cytosol] + hydrogenphosphate [cytosol] + 3-Hydroxymorphinan O-Glucuronide [cytosol]
